Organism: Salmonella heidelberg (strain SL476)

Sub-pathway: D-glyceraldehyde 3-phosphate and glycerone phosphate from D-tagatose 6-phosphate
Step 2 of 2: D-tagatose-1,6-bisphosphate aldolase subunit GatY, gene gatY (SeHA_C3551), UniProt B4TIX9, EC 4.1.2.40
  D-tagatofuranose 1,6-bisphosphate = D-glyceraldehyde 3-phosphate + dihydroxyacetone phosphate [RHEA:22948]
  Cofactors: Zn(2+)
  Function: Catalytic subunit of the tagatose-1,6-bisphosphate aldolase GatYZ, which catalyzes the reversible aldol condensation of dihydroxyacetone phosphate (DHAP or glycerone-phosphate) with glyceraldehyde 3-phosphate (G3P) to produce tagatose 1,6-bisphosphate (TBP). Requires GatZ subunit for full activity and stability. Is involved in the catabolism of galactitol.
  Evidence for the pathway: by sequence model
Step 2 of 2: D-tagatose-1,6-bisphosphate aldolase subunit GatZ, gene gatZ (SeHA_C3552), UniProt B4TIY0
  Function: Component of the tagatose-1,6-bisphosphate aldolase GatYZ that is required for full activity and stability of the Y subunit. Could have a chaperone-like function for the proper and stable folding of GatY. When expressed alone, GatZ does not show any aldolase activity. Is involved in the catabolism of galactitol.
  Evidence for the pathway: by sequence model

Pathway: D-tagatose 6-phosphate degradation (carbohydrate metabolism) in Salmonella heidelberg (strain SL476).
